Recon 2: Oxidative phosphorylation (part 2 of 3)
Organism: Homo sapiens
10 reactions and 101 genes.

(continued) ATP5MG and ATP5MF or NSF and ATP5PB and ATP5PF and ATP5PD and ATP5ME and ATP5MC3 and ATP5MG and ATP5MF or ATP5MG and NSF and ATP5PD and ATP5MF and ATP5PB and ATP5PF and ATP5MC1 and ATP5ME or NSF and ATP5MF and ATP5PB and ATP5PD and ATP5MC1 and ATP5ME and ATP5MG and ATP5PF or NSF and ATP5MF and ATP5PB and ATP5PD and ATP5ME and ATP5MG and ATP5PF and ATP5MC3 or ATP5MG and NSF and ATP5PD and ATP5PF and ATP5MC2 and ATP5MF and ATP5ME and ATP5PB or ATP5MG and NSF and ATP5MC1 and ATP5MF and ATP5PB and ATP5PD and ATP5PF and ATP5ME or ATP5MG and ATP5MC2 and NSF and ATP5PD and ATP5PF and ATP5MF and ATP5ME and ATP5PB or NSF and ATP5PB and ATP5PD and ATP5PF and ATP5ME and ATP5MG and ATP5MC2 and ATP5MF or ATP5MG and NSF and ATP5PD and ATP5MF and ATP5PF and ATP5MC2 and ATP5PB and ATP5ME or ATP5MC3 and NSF and ATP5PD and ATP5ME and ATP5PB and ATP5MG and ATP5MF and ATP5PF or ATP5MG and ATP5MC2 and NSF and ATP5PD and ATP5MF and ATP5PF and ATP5PB and ATP5ME or NSF and ATP5PB and ATP5PD and ATP5ME and ATP5MG and ATP5MF and ATP5MC3 and ATP5PF or ATP5MC2 and NSF and ATP5PB and ATP5PD and ATP5PF and ATP5ME and ATP5MG and ATP5MF or ATP5MG and NSF and ATP5PD and ATP5MF and ATP5PF and ATP5MC3 and ATP5ME and ATP5PB or NSF and ATP5PB and ATP5PD and ATP5ME and ATP5MG and ATP5PF and ATP5MC3 and ATP5MF or ATP5MG and NSF and ATP5PD and ATP5MF and ATP5PB and ATP5PF and ATP5ME and ATP5MC3 or ATP5MG and NSF and ATP5PD and ATP5MF and ATP5PB and ATP5PF and ATP5ME and ATP5MC3 or ATP5MC3 and NSF and ATP5PB and ATP5PD and ATP5ME and ATP5MG and ATP5PF and ATP5MF or ATP5MC3 and ATP5MG and NSF and ATP5PD and ATP5MF and ATP5PB and ATP5PF and ATP5ME or NSF and ATP5PB and ATP5PD and ATP5MC1 and ATP5ME and ATP5MG and ATP5MF and ATP5PF or ATP5MG and NSF and ATP5PD and ATP5MF and ATP5MC3 and ATP5PF and ATP5ME and ATP5PB or NSF and ATP5PD and ATP5PF and ATP5ME and ATP5MC3 and ATP5PB and ATP5MG and ATP5MF or ATP5MG and NSF and ATP5PD and ATP5MF and ATP5PB and ATP5MC3 and ATP5PF and ATP5ME or ATP5MG and NSF and ATP5PD and ATP5PF and ATP5MF and ATP5ME and ATP5MC3 and ATP5PB or NSF and ATP5PB and ATP5PD and ATP5ME and ATP5MC3 and ATP5MG and ATP5MF and ATP5PF or ATP5MG and ATP5MC2 and NSF and ATP5PD and ATP5PB and ATP5PF and ATP5MF and ATP5ME or NSF and ATP5PF and ATP5PB and ATP5PD and ATP5MC1 and ATP5ME and ATP5MG and ATP5MF or ATP5MC3 and NSF and ATP5PD and ATP5PF and ATP5ME and ATP5PB and ATP5MG and ATP5MF or ATP5MG and ATP5MC2 and NSF and ATP5PD and ATP5MF and ATP5PF and ATP5ME and ATP5PB or ATP5MG and NSF and ATP5PD and ATP5PB and ATP5MF and ATP5MC3 and ATP5PF and ATP5ME or ATP5MG and NSF and ATP5PD and ATP5MF and ATP5PB and ATP5PF and ATP5MC3 and ATP5ME or NSF and ATP5PB and ATP5PD and ATP5PF and ATP5ME and ATP5MG and ATP5MC2 and ATP5MF or ATP5MG and NSF and ATP5PD and ATP5PB and ATP5MF and ATP5MC2 and ATP5PF and ATP5ME or ATP5MC3 and ATP5MG and NSF and ATP5PD and ATP5MF and ATP5PF and ATP5ME and ATP5PB or NSF and ATP5MF and ATP5PD and ATP5ME and ATP5PB and ATP5MG and ATP5MC2 and ATP5PF or NSF and ATP5PB and ATP5PD and ATP5PF and ATP5MC1 and ATP5ME and ATP5MG and ATP5MF or ATP5MC2 and NSF and ATP5MF and ATP5PB and ATP5PD and ATP5ME and ATP5MG and ATP5PF or ATP5MC3 and ATP5MG and NSF and ATP5PD and ATP5PB and ATP5PF and ATP5MF and ATP5ME or ATP5MC3 and ATP5MG and NSF and ATP5PD and ATP5MF and ATP5PF and ATP5ME and ATP5PB or ATP5MG and NSF and ATP5PD and ATP5PB and ATP5MF and ATP5MC1 and ATP5PF and ATP5ME or ATP5MG and NSF and ATP5PD and ATP5MF and ATP5MC2 and ATP5PB and ATP5PF and ATP5ME or ATP5MG and NSF and ATP5MC1 and ATP5PD and ATP5PB and ATP5MF and ATP5PF and ATP5ME or ATP5MC3 and ATP5MG and NSF and ATP5PD and ATP5MF and ATP5PB and ATP5PF and ATP5ME or ATP5MG and NSF and ATP5MC1 and ATP5PD and ATP5MF and ATP5PB and ATP5PF and ATP5ME or ATP5MG and NSF and ATP5PD and ATP5MF and ATP5PB and ATP5PF and ATP5MC1 and ATP5ME or ATP5MG and NSF and ATP5PD and ATP5MF and ATP5PF and ATP5ME and ATP5MC3 and ATP5PB or ATP5MC2 and NSF and ATP5PB and ATP5PD and ATP5PF and ATP5ME and ATP5MG and ATP5MF or ATP5MG and NSF and ATP5MC1 and ATP5PD and ATP5PB and ATP5MF and ATP5PF and ATP5ME or NSF and ATP5MF and ATP5PB and ATP5PD and ATP5ME and ATP5MC3 and ATP5MG and ATP5PF or NSF and ATP5PB and ATP5PD and ATP5ME and ATP5MC3 and ATP5MG and ATP5PF and ATP5MF or ATP5MG and NSF and ATP5MC1 and ATP5PB and ATP5PD and ATP5PF and ATP5MF and ATP5ME or ATP5MC3 and ATP5MG and NSF and ATP5PD and ATP5PB and ATP5PF and ATP5MF and ATP5ME or ATP5MG and NSF and ATP5PD and ATP5MF and ATP5PF and ATP5MC1 and ATP5ME and ATP5PB or ATP5MG and NSF and ATP5MC1 and ATP5PB and ATP5MF and ATP5PD and ATP5PF and ATP5ME or ATP5MC3 and NSF and ATP5MF and ATP5PD and ATP5PF and ATP5ME and ATP5PB and ATP5MG or ATP5MG and NSF and ATP5PD and ATP5PB and ATP5PF and ATP5MF and ATP5MC3 and ATP5ME or ATP5MG and NSF and ATP5PD and ATP5MF and ATP5PF and ATP5MC1 and ATP5ME and ATP5PB or ATP5MG and NSF and ATP5PD and ATP5PB and ATP5MF and ATP5PF and ATP5ME and ATP5MC3 or ATP5MG and NSF and ATP5PD and ATP5MF and ATP5MC2 and ATP5PF and ATP5ME and ATP5PB or NSF and ATP5PB and ATP5PD and ATP5ME and ATP5MG and ATP5MC2 and ATP5MF and ATP5PF or NSF and ATP5MF and ATP5PB and ATP5PD and ATP5PF and ATP5ME and ATP5MG and ATP5MC3 or ATP5MG and NSF and ATP5PD and ATP5PB and ATP5MF and ATP5MC2 and ATP5PF and ATP5ME or ATP5MC2 and NSF and ATP5MF and ATP5PB and ATP5PD and ATP5PF and ATP5ME and ATP5MG or NSF and ATP5MF and ATP5PB and ATP5PD and ATP5MC1 and ATP5ME and ATP5MG and ATP5PF or NSF and ATP5MF and ATP5PF and ATP5PD and ATP5ME and ATP5PB and ATP5MG and ATP5MC2 or ATP5MG and NSF and ATP5MC1 and ATP5PD and ATP5MF and ATP5PF and ATP5ME and ATP5PB or ATP5MG and NSF and ATP5MC1 and ATP5PD and ATP5PF and ATP5MF and ATP5ME and ATP5PB or ATP5MG and NSF and ATP5PD and ATP5PF and ATP5MF and ATP5MC1 and ATP5ME and ATP5PB or ATP5MG and NSF and ATP5PD and ATP5MF and ATP5MC1 and ATP5PF and ATP5ME and ATP5PB or ATP5MG and NSF and ATP5MC1 and ATP5PD and ATP5PF and ATP5MF and ATP5ME and ATP5PB or ATP5MC2 and NSF and ATP5PD and ATP5ME and ATP5PB and ATP5MG and ATP5PF and ATP5MF or ATP5MG and NSF and ATP5PD and ATP5MF and ATP5PB and ATP5MC1 and ATP5PF and ATP5ME or NSF and ATP5PD and ATP5ME and ATP5MC3 and ATP5PB and ATP5MG and ATP5MF and ATP5PF or ATP5MG and NSF and ATP5PD and ATP5MF and ATP5PB and ATP5PF and ATP5MC3 and ATP5ME or ATP5MG and ATP5MC2 and NSF and ATP5PD and ATP5PB and ATP5MF and ATP5PF and ATP5ME or ATP5MG and NSF and ATP5PD and ATP5PB and ATP5MF and ATP5PF and ATP5MC3 and ATP5ME or ATP5MG and NSF and ATP5PD and ATP5PF and ATP5MF and ATP5MC3 and ATP5ME and ATP5PB or ATP5MG and ATP5MC2 and NSF and ATP5PD and ATP5MF and ATP5PB and ATP5PF and ATP5ME or ATP5MC3 and NSF and ATP5MF and ATP5PB and ATP5PD and ATP5PF and ATP5ME and ATP5MG or ATP5MG and NSF and ATP5PD and ATP5PB and ATP5PF and ATP5MF and ATP5ME and ATP5MC3 or ATP5MC3 and NSF and ATP5PB and ATP5PD and ATP5ME and ATP5MG and ATP5MF and ATP5PF or ATP5MC3 and ATP5MG and NSF and ATP5PD and ATP5MF and ATP5PB and ATP5PF and ATP5ME or ATP5MC2 and NSF and ATP5PD and ATP5ME and ATP5PB and ATP5MG and ATP5MF and ATP5PF or NSF and ATP5PB and ATP5PD and ATP5MC1 and ATP5ME and ATP5MG and ATP5PF and ATP5MF or NSF and ATP5MF and ATP5PD and ATP5ME and ATP5MC3 and ATP5PB and ATP5MG and ATP5PF or ATP5MG and NSF and ATP5PD and ATP5MC2 and ATP5MF and ATP5PF and ATP5ME and ATP5PB or NSF and ATP5PF and ATP5PB and ATP5PD and ATP5ME and ATP5MG and ATP5MC3 and ATP5MF or ATP5MG and NSF and ATP5PD and ATP5PB and ATP5PF and ATP5MC2 and ATP5MF and ATP5ME or ATP5MC3 and ATP5MG and NSF and ATP5PD and ATP5MF and ATP5PF and ATP5ME and ATP5PB or ATP5MG and NSF and ATP5MC1 and ATP5MF and ATP5PB and ATP5PD and ATP5PF and ATP5ME or ATP5MC3 and ATP5MG and NSF and ATP5PD and ATP5MF and ATP5PF and ATP5ME and ATP5PB or ATP5MC3 and NSF and ATP5MF and ATP5PD and ATP5ME and ATP5PB and ATP5MG and ATP5PF or ATP5MG and ATP5MC2 and NSF and ATP5PD and ATP5PB and ATP5MF and ATP5PF and ATP5ME or NSF and ATP5MF and ATP5PD and ATP5ME and ATP5MC3 and ATP5PB and ATP5MG and ATP5PF or NSF and ATP5MF and ATP5PD and ATP5MC1 and ATP5ME and ATP5PB and ATP5MG and ATP5PF or NSF and ATP5MF and ATP5PD and ATP5MC1 and ATP5ME and ATP5PB and ATP5MG and ATP5PF or NSF and ATP5PB and ATP5PD and ATP5ME and ATP5MG and ATP5MF and ATP5MC3 and ATP5PF or ATP5MG and NSF and ATP5PD and ATP5MF and ATP5PF and ATP5PB and ATP5ME and ATP5MC3 or ATP5MG and NSF and ATP5PD and ATP5MF and ATP5PB and ATP5PF and ATP5ME and ATP5MC3 or ATP5MG and NSF and ATP5PD and ATP5PB and ATP5MF and ATP5PF and ATP5ME and ATP5MC3 or NSF and ATP5PB and ATP5PD and ATP5MC1 and ATP5ME and ATP5MG and ATP5MF and ATP5PF or ATP5MG and NSF and ATP5MC1 and ATP5PD and ATP5PB and ATP5PF and ATP5MF and ATP5ME or ATP5MC2 and NSF and ATP5MF and ATP5PD and ATP5ME and ATP5PB and ATP5MG and ATP5PF or NSF and ATP5PB and ATP5PD and ATP5ME and ATP5MC3 and ATP5MG and ATP5MF and ATP5PF or ATP5MG and NSF and ATP5PD and ATP5PF and ATP5MF and ATP5PB and ATP5MC1 and ATP5ME or NSF and ATP5PB and ATP5PD and ATP5PF and ATP5ME and ATP5MC3 and ATP5MG and ATP5MF or NSF and ATP5PD and ATP5ME and ATP5PB and ATP5MG and ATP5MC2 and ATP5MF and ATP5PF or NSF and ATP5MF and ATP5PB and ATP5PD and ATP5ME and ATP5MG and ATP5PF and ATP5MC3 or ATP5MG and ATP5MC2 and NSF and ATP5PD and ATP5MF and ATP5PF and ATP5ME and ATP5PB or ATP5MG and NSF and ATP5PD and ATP5PF and ATP5MF and ATP5MC2 and ATP5ME and ATP5PB or NSF and ATP5PB and ATP5PD and ATP5MC1 and ATP5ME and ATP5MG and ATP5MF and ATP5PF or NSF and ATP5MF and ATP5PB and ATP5PD and ATP5PF and ATP5ME and ATP5MG and ATP5MC2 or ATP5MG and NSF and ATP5PD and ATP5MF and ATP5PB and ATP5MC3 and ATP5PF and ATP5ME or ATP5MC3 and NSF and ATP5PD and ATP5PF and ATP5ME and ATP5PB and ATP5MG and ATP5MF or NSF and ATP5MF and ATP5PB and ATP5PD and ATP5PF and ATP5ME and ATP5MC3 and ATP5MG or NSF and ATP5MF and ATP5PD and ATP5ME and ATP5PB and ATP5MG and ATP5MC2 and ATP5PF or ATP5MG and NSF and ATP5MC1 and ATP5MF and ATP5PD and ATP5PF and ATP5ME and ATP5PB or ATP5MG and ATP5MC2 and NSF and ATP5PD and ATP5MF and ATP5PB and ATP5PF and ATP5ME or ATP5MG and NSF and ATP5PD and ATP5PB and ATP5MF and ATP5MC3 and ATP5PF and ATP5ME or ATP5MG and ATP5MC2 and NSF and ATP5PD and ATP5PB and ATP5PF and ATP5MF and ATP5ME or ATP5MC3 and NSF and ATP5PB and ATP5PD and ATP5ME and ATP5MG and ATP5MF and ATP5PF or ATP5MG and NSF and ATP5MC1 and ATP5PD and ATP5PB and ATP5MF and ATP5PF and ATP5ME or ATP5MG and NSF and ATP5MC1 and ATP5PD and ATP5MF and ATP5PB and ATP5PF and ATP5ME or ATP5MG and NSF and ATP5MC1 and ATP5PB and ATP5MF and ATP5PD and ATP5PF and ATP5ME or ATP5MG and NSF and ATP5PD and ATP5PB and ATP5MC2 and ATP5PF and ATP5MF and ATP5ME or NSF and ATP5PB and ATP5PF and ATP5PD and ATP5ME and ATP5MG and ATP5MC2 and ATP5MF or ATP5MC3 and ATP5MG and NSF and ATP5PD and ATP5MF and ATP5PF and ATP5ME and ATP5PB or ATP5MC3 and ATP5MG and NSF and ATP5PD and ATP5PB and ATP5MF and ATP5PF and ATP5ME or ATP5MG and NSF and ATP5PD and ATP5PF and ATP5PB and ATP5MF and ATP5ME and ATP5MC3 or ATP5MC2 and NSF and ATP5PF and ATP5PB and ATP5PD and ATP5ME and ATP5MG and ATP5MF or NSF and ATP5MF and ATP5PD and ATP5MC1 and ATP5ME and ATP5PB and ATP5MG and ATP5PF or ATP5MG and NSF and ATP5MC1 and ATP5MF and ATP5PF and ATP5PB and ATP5PD and ATP5ME or NSF and ATP5PF and ATP5PB and ATP5PD and ATP5ME and ATP5MG and ATP5MC2 and ATP5MF or ATP5MG and NSF and ATP5MC1 and ATP5PD and ATP5MF and ATP5PF and ATP5ME and ATP5PB or ATP5MG and NSF and ATP5PD and ATP5PF and ATP5PB and ATP5MF and ATP5MC1 and ATP5ME or ATP5MG and NSF and ATP5MC1 and ATP5PD and ATP5MF and ATP5PB and ATP5PF and ATP5ME or ATP5MC3 and ATP5MG and NSF and ATP5PD and ATP5MF and ATP5PF and ATP5ME and ATP5PB or ATP5MC3 and ATP5MG and NSF and ATP5PD and ATP5PB and ATP5MF and ATP5PF and ATP5ME or ATP5MG and NSF and ATP5PD and ATP5PF and ATP5MF and ATP5MC3 and ATP5ME and ATP5PB or NSF and ATP5PB and ATP5PD and ATP5ME and ATP5MC3 and ATP5MG and ATP5MF and ATP5PF or ATP5MG and NSF and ATP5PD and ATP5MF and ATP5MC2 and ATP5PF and ATP5ME and ATP5PB or ATP5MG and NSF and ATP5MC1 and ATP5PD and ATP5MF and ATP5PB and ATP5PF and ATP5ME or ATP5MG and NSF and ATP5MC1 and ATP5PB and ATP5PD and ATP5MF and ATP5PF and ATP5ME or ATP5MG and NSF and ATP5PD and ATP5MF and ATP5PF and ATP5ME and ATP5MC3 and ATP5PB or ATP5MC3 and ATP5MG and NSF and ATP5PD and ATP5MF and ATP5PF and ATP5ME and ATP5PB or ATP5MC2 and NSF and ATP5MF and ATP5PB and ATP5PD and ATP5ME and ATP5MG and ATP5PF or NSF and ATP5PD and ATP5ME and ATP5PB and ATP5MG and ATP5MC2 and ATP5PF and ATP5MF or ATP5MG and NSF and ATP5PD and ATP5MF and ATP5PF and ATP5MC1 and ATP5ME and ATP5PB or ATP5MG and NSF and ATP5MC1 and ATP5PD and ATP5MF and ATP5PF and ATP5ME and ATP5PB or ATP5MG and NSF and ATP5PD and ATP5MF and ATP5PF and ATP5ME and ATP5MC3 and ATP5PB or ATP5MG and NSF and ATP5PD and ATP5MC2 and ATP5PB and ATP5MF and ATP5PF and ATP5ME or ATP5MC3 and NSF and ATP5PB and ATP5PF and ATP5PD and ATP5ME and ATP5MG and ATP5MF or ATP5MG and NSF and ATP5MC1 and ATP5PD and ATP5MF and ATP5PF and ATP5ME and ATP5PB or ATP5MC3 and NSF and ATP5PB and ATP5PD and ATP5PF and ATP5ME and ATP5MG and ATP5MF or ATP5MC2 and NSF and ATP5PD and ATP5ME and ATP5PB and ATP5MG and ATP5PF and ATP5MF or ATP5MG and NSF and ATP5PD and ATP5MF and ATP5PB and ATP5PF and ATP5ME and ATP5MC3 or ATP5MG and NSF and ATP5PD and ATP5MF and ATP5MC2 and ATP5PF and ATP5ME and ATP5PB or ATP5MG and ATP5MC2 and NSF and ATP5PD and ATP5MF and ATP5PF and ATP5ME and ATP5PB or ATP5MG and NSF and ATP5PD and ATP5MF and ATP5PB and ATP5PF and ATP5MC1 and ATP5ME or NSF and ATP5PB and ATP5PD and ATP5PF and ATP5ME and ATP5MG and ATP5MF and ATP5MC3 or ATP5MG and NSF and ATP5PD and ATP5PB and ATP5MF and ATP5PF and ATP5ME and ATP5MC3 or ATP5MC2 and NSF and ATP5PF and ATP5PD and ATP5ME and ATP5PB and ATP5MG and ATP5MF or NSF and ATP5PB and ATP5PD and ATP5ME and ATP5MC3 and ATP5MG and ATP5PF and ATP5MF or ATP5MG and ATP5MC2 and NSF and ATP5PD and ATP5PB and ATP5MF and ATP5PF and ATP5ME or ATP5MG and ATP5MC2 and NSF and ATP5PD and ATP5MF and ATP5PB and ATP5PF and ATP5ME or ATP5MG and NSF and ATP5PD and ATP5PF and ATP5MF and ATP5MC1 and ATP5ME and ATP5PB or ATP5MG and NSF and ATP5MC1 and ATP5PD and ATP5MF and ATP5PF and ATP5ME and ATP5PB or ATP5MG and NSF and ATP5MC1 and ATP5MF and ATP5PB and ATP5PD and ATP5PF and ATP5ME or NSF and ATP5PB and ATP5PD and ATP5ME and ATP5MG and ATP5PF and ATP5MC3 and ATP5MF or ATP5MG and NSF and ATP5MC1 and ATP5PD and ATP5MF and ATP5PB and ATP5PF and ATP5ME or NSF and ATP5PD and ATP5ME and ATP5PB and ATP5MG and ATP5MC2 and ATP5PF and ATP5MF or ATP5MC3 and ATP5MG and NSF and ATP5PD and ATP5PF and ATP5PB and ATP5MF and ATP5ME or ATP5MG and NSF and ATP5MC1 and ATP5PB and ATP5MF and ATP5PD and ATP5PF and ATP5ME or NSF and ATP5PB and ATP5PD and ATP5PF and ATP5ME and ATP5MC3 and ATP5MG and ATP5MF or NSF and ATP5PF and ATP5PB and ATP5PD and ATP5MC1 and ATP5ME and ATP5MG and ATP5MF or ATP5MG and NSF and ATP5PD and ATP5MF and ATP5PB and ATP5PF and ATP5MC2 and ATP5ME or ATP5MG and NSF and ATP5PD and ATP5PF and ATP5MF and ATP5PB and ATP5MC3 and ATP5ME or ATP5MG and NSF and ATP5PD and ATP5MF and ATP5PB and ATP5PF and ATP5MC3 and ATP5ME or NSF and ATP5PD and ATP5PF and ATP5ME and ATP5PB and ATP5MG and ATP5MF and ATP5MC3 or NSF and ATP5MF and ATP5PD and ATP5ME and ATP5PB and ATP5MG and ATP5MC2 and ATP5PF or NSF and ATP5MF and ATP5PF and ATP5PB and ATP5PD and ATP5ME and ATP5MG and ATP5MC3 or NSF and ATP5PB and ATP5PD and ATP5ME and ATP5MG and ATP5MC2 and ATP5PF and ATP5MF or ATP5MC2 and NSF and ATP5MF and ATP5PB and ATP5PD and ATP5ME and ATP5MG and ATP5PF or ATP5MC3 and NSF and ATP5PB and ATP5PF and ATP5PD and ATP5ME and ATP5MG and ATP5MF or NSF and ATP5PB and ATP5PD and ATP5MC1 and ATP5ME and ATP5MG and ATP5MF and ATP5PF or ATP5MG and NSF and ATP5PD and ATP5PB and ATP5PF and ATP5MF and ATP5MC1 and ATP5ME or NSF and ATP5PB and ATP5PD and ATP5ME and ATP5MG and ATP5MC2 and ATP5MF and ATP5PF or NSF and ATP5MF and ATP5PB and ATP5PD and ATP5MC1 and ATP5ME and ATP5MG and ATP5PF or ATP5MG and NSF and ATP5PD and ATP5MF and ATP5PF and ATP5MC3 and ATP5ME and ATP5PB or NSF and ATP5PD and ATP5ME and ATP5PB and ATP5MG and ATP5MC2 and ATP5MF and ATP5PF or ATP5MG and NSF and ATP5PD and ATP5PB and ATP5PF and ATP5MF and ATP5MC1 and ATP5ME or ATP5MG and NSF and ATP5MC1 and ATP5MF and ATP5PB and ATP5PD and ATP5PF and ATP5ME or NSF and ATP5MF and ATP5PB and ATP5PD and ATP5ME and ATP5MG and ATP5PF and ATP5MC3 or NSF and ATP5PB and ATP5PD and ATP5MC1 and ATP5ME and ATP5MG and ATP5MF and ATP5PF or ATP5MG and NSF and ATP5MC1 and ATP5MF and ATP5PF and ATP5PD and ATP5ME and ATP5PB or ATP5MG and NSF and ATP5PD and ATP5PB and ATP5MC2 and ATP5MF and ATP5PF and ATP5ME or NSF and ATP5PB and ATP5PD and ATP5PF and ATP5ME and ATP5MG and ATP5MF and ATP5MC3 or ATP5MC2 and NSF and ATP5PF and ATP5PD and ATP5ME and ATP5PB and ATP5MG and ATP5MF or ATP5MG and NSF and ATP5MC1 and ATP5MF and ATP5PB and ATP5PD and ATP5PF and ATP5ME or NSF and ATP5PB and ATP5PD and ATP5ME and ATP5MC3 and ATP5MG and ATP5MF and ATP5PF or NSF and ATP5PB and ATP5PD and ATP5MC1 and ATP5ME and ATP5MG and ATP5PF and ATP5MF or ATP5MG and NSF and ATP5PD and ATP5MF and ATP5PF and ATP5ME and ATP5MC3 and ATP5PB or ATP5MG and NSF and ATP5PD and ATP5MC2 and ATP5MF and ATP5PF and ATP5ME and ATP5PB or ATP5MG and NSF and ATP5MC1 and ATP5PD and ATP5MF and ATP5PF and ATP5ME and ATP5PB or NSF and ATP5PB and ATP5PD and ATP5ME and ATP5MG and ATP5MC2 and ATP5MF and ATP5PF or NSF and ATP5MF and ATP5PF and ATP5PD and ATP5ME and ATP5MC3 and ATP5PB and ATP5MG or ATP5MC3 and NSF and ATP5PF and ATP5PB and ATP5PD and ATP5ME and ATP5MG and ATP5MF or NSF and ATP5PB and ATP5PD and ATP5ME and ATP5MG and ATP5PF and ATP5MC3 and ATP5MF or ATP5MC3 and NSF and ATP5PD and ATP5ME and ATP5PB and ATP5MG and ATP5PF and ATP5MF or ATP5MG and NSF and ATP5MC1 and ATP5PD and ATP5MF and ATP5PB and ATP5PF and ATP5ME or ATP5MG and ATP5MC2 and NSF and ATP5PD and ATP5PB and ATP5MF and ATP5PF and ATP5ME or ATP5MG and ATP5MC2 and NSF and ATP5PD and ATP5MF and ATP5PF and ATP5ME and ATP5PB or ATP5MC2 and NSF and ATP5PB and ATP5PD and ATP5ME and ATP5MG and ATP5PF and ATP5MF or NSF and ATP5MF and ATP5PF and ATP5PD and ATP5MC1 and ATP5ME and ATP5PB and ATP5MG or ATP5MG and NSF and ATP5PD and ATP5MF and ATP5PF and ATP5MC3 and ATP5ME and ATP5PB or ATP5MG and ATP5MC2 and NSF and ATP5PD and ATP5MF and ATP5PB and ATP5PF and ATP5ME or ATP5MG and ATP5MC2 and NSF and ATP5PD and ATP5PB and ATP5PF and ATP5MF and ATP5ME or ATP5MC3 and ATP5MG and NSF and ATP5PD and ATP5PB and ATP5MF and ATP5PF and ATP5ME or ATP5MC3 and NSF and ATP5MF and ATP5PB and ATP5PD and ATP5ME and ATP5MG and ATP5PF or NSF and ATP5PB and ATP5PD and ATP5ME and ATP5MC3 and ATP5MG and ATP5PF and ATP5MF or NSF and ATP5PF and ATP5PD and ATP5ME and ATP5PB and ATP5MG and ATP5MC3 and ATP5MF or ATP5MC2 and NSF and ATP5PD and ATP5PF and ATP5ME and ATP5PB and ATP5MG and ATP5MF or ATP5MG and NSF and ATP5PD and ATP5MF and ATP5PB and ATP5PF and ATP5MC3 and ATP5ME or NSF and ATP5MF and ATP5PB and ATP5PF and ATP5PD and ATP5ME and ATP5MG and ATP5MC3 or NSF and ATP5PD and ATP5ME and ATP5PB and ATP5MG and ATP5PF and ATP5MC3 and ATP5MF or ATP5MG and NSF and ATP5PD and ATP5MF and ATP5PB and ATP5MC1 and ATP5PF and ATP5ME or ATP5MC2 and NSF and ATP5MF and ATP5PB and ATP5PD and ATP5ME and ATP5MG and ATP5PF or ATP5MG and NSF and ATP5PD and ATP5PB and ATP5MF and ATP5PF and ATP5ME and ATP5MC3 or NSF and ATP5MF and ATP5PB and ATP5PD and ATP5ME and ATP5MG and ATP5MC2 and ATP5PF or NSF and ATP5PB and ATP5PD and ATP5ME and ATP5MG and ATP5MC3 and ATP5MF and ATP5PF or ATP5MG and NSF and ATP5PD and ATP5MF and ATP5MC2 and ATP5PB and ATP5PF and ATP5ME or ATP5MG and NSF and ATP5PD and ATP5PF and ATP5MF and ATP5MC1 and ATP5ME and ATP5PB or ATP5MG and NSF and ATP5MC1 and ATP5PD and ATP5PF and ATP5MF and ATP5PB and ATP5ME or NSF and ATP5MF and ATP5PD and ATP5PF and ATP5ME and ATP5MC3 and ATP5PB and ATP5MG or ATP5MG and NSF and ATP5MC1 and ATP5PD and ATP5MF and ATP5PB and ATP5PF and ATP5ME or ATP5MG and NSF and ATP5PD and ATP5MF and ATP5PB and ATP5PF and ATP5ME and ATP5MC3 or NSF and ATP5PD and ATP5PF and ATP5ME and ATP5PB and ATP5MG and ATP5MC2 and ATP5MF or ATP5MC2 and NSF and ATP5MF and ATP5PD and ATP5ME and ATP5PB and ATP5MG and ATP5PF or ATP5MG and NSF and ATP5MC1 and ATP5MF and ATP5PB and ATP5PD and ATP5PF and ATP5ME or ATP5MC3 and NSF and ATP5PB and ATP5PD and ATP5ME and ATP5MG and ATP5PF and ATP5MF or ATP5MG and NSF and ATP5PD and ATP5PB and ATP5MF and ATP5PF and ATP5ME and ATP5MC3 or ATP5MG and NSF and ATP5PD and ATP5MF and ATP5MC1 and ATP5PF and ATP5ME and ATP5PB or ATP5MG and ATP5MC2 and NSF and ATP5PD and ATP5MF and ATP5PB and ATP5PF and ATP5ME or ATP5MG and NSF and ATP5PD and ATP5MF and ATP5PF and ATP5ME and ATP5MC3 and ATP5PB or ATP5MC2 and NSF and ATP5PB and ATP5PD and ATP5ME and ATP5MG and ATP5MF and ATP5PF or ATP5MC3 and NSF and ATP5PB and ATP5PD and ATP5ME and ATP5MG and ATP5MF and ATP5PF or ATP5MC3 and NSF and ATP5MF and ATP5PD and ATP5ME and ATP5PB and ATP5MG and ATP5PF or ATP5MG and NSF and ATP5MC1 and ATP5PF and ATP5MF and ATP5PB and ATP5PD and ATP5ME or ATP5MG and NSF and ATP5MC1 and ATP5MF and ATP5PD and ATP5PF and ATP5ME and ATP5PB or NSF and ATP5MF and ATP5PF and ATP5PB and ATP5PD and ATP5ME and ATP5MC3 and ATP5MG or ATP5MG and NSF and ATP5MC1 and ATP5PD and ATP5PB and ATP5PF and ATP5MF and ATP5ME or NSF and ATP5PF and ATP5PB and ATP5PD and ATP5ME and ATP5MC3 and ATP5MG and ATP5MF or ATP5MG and NSF and ATP5PD and ATP5MC2 and ATP5PB and ATP5PF and ATP5MF and ATP5ME or ATP5MG and NSF and ATP5PD and ATP5MF and ATP5PB and ATP5PF and ATP5ME and ATP5MC3 or ATP5MC3 and NSF and ATP5MF and ATP5PB and ATP5PD and ATP5PF and ATP5ME and ATP5MG or NSF and ATP5MF and ATP5PB and ATP5PF and ATP5PD and ATP5ME and ATP5MC3 and ATP5MG or ATP5MG and NSF and ATP5PD and ATP5MF and ATP5PB and ATP5PF and ATP5MC3 and ATP5ME or ATP5MC3 and ATP5MG and NSF and ATP5PD and ATP5PF and ATP5MF and ATP5ME and ATP5PB or ATP5MG and NSF and ATP5PD and ATP5PB and ATP5PF and ATP5MF and ATP5MC1 and ATP5ME or NSF and ATP5MF and ATP5PB and ATP5PD and ATP5ME and ATP5MG and ATP5PF and ATP5MC3 or ATP5MG and NSF and ATP5MC1 and ATP5PD and ATP5PB and ATP5PF and ATP5MF and ATP5ME or NSF and ATP5PB and ATP5PD and ATP5PF and ATP5ME and ATP5MG and ATP5MC2 and ATP5MF or NSF and ATP5PD and ATP5PF and ATP5MC1 and ATP5ME and ATP5PB and ATP5MG and ATP5MF or NSF and ATP5PD and ATP5ME and ATP5PB and ATP5MG and ATP5MC2 and ATP5MF and ATP5PF or ATP5MC2 and NSF and ATP5PB and ATP5PD and ATP5ME and ATP5MG and ATP5MF and ATP5PF or ATP5MC3 and ATP5MG and NSF and ATP5PD and ATP5MF and ATP5PF and ATP5ME and ATP5PB or ATP5MG and NSF and ATP5MC1 and ATP5PB and ATP5PF and ATP5MF and ATP5PD and ATP5ME or ATP5MG and NSF and ATP5MC1 and ATP5PD and ATP5MF and ATP5PB and ATP5PF and ATP5ME or ATP5MG and NSF and ATP5PD and ATP5PB and ATP5PF and ATP5MF and ATP5MC3 and ATP5ME or NSF and ATP5PB and ATP5PD and ATP5ME and ATP5MG and ATP5MC2 and ATP5PF and ATP5MF or ATP5MG and NSF and ATP5PD and ATP5MF and ATP5MC2 and ATP5PF and ATP5ME and ATP5PB or NSF and ATP5MF and ATP5PB and ATP5PD and ATP5ME and ATP5MC3 and ATP5MG and ATP5PF or NSF and ATP5MF and ATP5PD and ATP5ME and ATP5MC3 and ATP5PB and ATP5MG and ATP5PF or NSF and ATP5MF and ATP5PF and ATP5PD and ATP5ME and ATP5PB and ATP5MG and ATP5MC3 or ATP5MG and NSF and ATP5PD and ATP5PB and ATP5PF and ATP5MF and ATP5MC2 and ATP5ME or ATP5MC3 and NSF and ATP5PD and ATP5ME and ATP5PB and ATP5MG and ATP5MF and ATP5PF or ATP5MG and ATP5MC2 and NSF and ATP5PD and ATP5MF and ATP5PB and ATP5PF and ATP5ME or NSF and ATP5PB and ATP5PD and ATP5ME and ATP5MC3 and ATP5MG and ATP5MF and ATP5PF or ATP5MG and NSF and ATP5PD and ATP5MF and ATP5MC2 and ATP5PB and ATP5PF and ATP5ME or ATP5MC3 and ATP5MG and NSF and ATP5PD and ATP5PB and ATP5PF and ATP5MF and ATP5ME or ATP5MC3 and ATP5MG and NSF and ATP5PD and ATP5PF and ATP5MF and ATP5ME and ATP5PB or ATP5MG and NSF and ATP5PD and ATP5PB and ATP5MF and ATP5PF and ATP5MC1 and ATP5ME or NSF and ATP5PB and ATP5PD and ATP5PF and ATP5MC1 and ATP5ME and ATP5MG and ATP5MF or ATP5MC2 and NSF and ATP5PD and ATP5ME and ATP5PB and ATP5MG and ATP5MF and ATP5PF or ATP5MC2 and NSF and ATP5MF and ATP5PB and ATP5PD and ATP5ME and ATP5MG and ATP5PF or ATP5MG and NSF and ATP5PD and ATP5PB and ATP5MF and ATP5MC1 and ATP5PF and ATP5ME or ATP5MG and NSF and ATP5MC1 and ATP5MF and ATP5PB and ATP5PF and ATP5PD and ATP5ME or ATP5MC3 and ATP5MG and NSF and ATP5PD and ATP5PF and ATP5MF and ATP5PB and ATP5ME or NSF and ATP5PB and ATP5PD and ATP5ME and ATP5MG and ATP5MC2 and ATP5MF and ATP5PF or ATP5MC3 and ATP5MG and NSF and ATP5PD and ATP5PB and ATP5PF and ATP5MF and ATP5ME or ATP5MG and NSF and ATP5PD and ATP5MF and ATP5PF and ATP5ME and ATP5MC3 and ATP5PB or NSF and ATP5PB and ATP5PF and ATP5PD and ATP5MC1 and ATP5ME and ATP5MG and ATP5MF or ATP5MG and NSF and ATP5MC1 and ATP5PD and ATP5MF and ATP5PF and ATP5ME and ATP5PB or ATP5MG and NSF and ATP5PD and ATP5MF and ATP5PB and ATP5PF and ATP5MC1 and ATP5ME or NSF and ATP5MF and ATP5PB and ATP5PD and ATP5MC1 and ATP5ME and ATP5MG and ATP5PF or ATP5MG and ATP5MC2 and NSF and ATP5PD and ATP5PB and ATP5MF and ATP5PF and ATP5ME and DMAC2L and ATP5PO and ATP5PO and ATP5MGL and DMAC2L)
   Evidence: PMID 11959398, 12110673, 15528193

2. NADH dehydrogenase, mitochondrial (NADH2_u10m), EC 1.6.99.3
   5 H+ [mitochondrion] + NADH [mitochondrion] + ubiquinone-10 [mitochondrion] → 4 H+ [cytosol] + NAD+ [mitochondrion] + Ubiquinol-10 [mitochondrion]
   Genes: (NDUFB9) and (NDUFS2) and (NDUFS1) and (NDUFA6) and (NDUFA12) and (NDUFB3) and (NDUFB4) and (NDUFS6) and (NDUFC2) and (NDUFA3) and (NDUFA1) and (NDUFS7) and (NDUFS8) and (NDUFB6) and (NDUFC1) and (NDUFA10) and (NDUFS5) and (NDUFB10) and (MT-ND3) and (TUSC3) and (NDUFS3) and (MT-ND6) and (MT-ND4L) and (NDUFB1) and (NDUFA7) and (NDUFV1) and (NDUFA5) and (MT-ND4) and (COXFA4) and (NDUFA13) and (NDUFB8) and (NDUFA9) and (NDUFA11) and (NDUFB5) and (NDUFS4) and (NDUFB7) and (MT-ND2) and (NDUFA2) and (NDUFA8) and (NDUFB2) and (MT-ND1) and (NDUFV3) and (NDUFAB1) and (NDUFV2) and (MT-ND5) or (NDUFB9) and (NDUFS2) and (NDUFS1) and (NDUFA12) and (NDUFA6) and (NDUFB3) and (NDUFB4) and (NDUFS6) and (NDUFA3) and (NDUFC2) and (NDUFA1) and (NDUFS7) and (NDUFS8) and (TUSC3) and (NDUFC1) and (NDUFV3) and (NDUFA10) and (NDUFS5) and (NDUFB10) and (MT-ND3) and (NDUFS3) and (MT-ND6) and (NDUFB6) and (MT-ND4L) and (NDUFB1) and (NDUFA7) and (NDUFA5) and (NDUFV1) and (MT-ND4) and (COXFA4) and (NDUFA13) and (NDUFB8) and (NDUFA9) and (NDUFA11) and (NDUFB5) and (NDUFS4) and (MT-ND2) and (NDUFB7) and (NDUFA2) and (NDUFA8) and (NDUFB2) and (NDUFAB1) and (MT-ND1) and (MT-ND5) and (NDUFV2) or (NDUFB9) and (NDUFS2) and (NDUFS1) and (NDUFA12) and (NDUFA6) and (NDUFB3) and (NDUFB4) and (NDUFS6) and (NDUFC2) and (NDUFA3) and (NDUFS7) and (NDUFA1) and (NDUFS8) and (TUSC3) and (NDUFB6) and (NDUFC1) and (NDUFA10) and (NDUFS5) and (NDUFB10) and (MT-ND3) and (NDUFS3) and (MT-ND6) and (MT-ND4L) and (NDUFB1) and (NDUFA7) and (NDUFA5) and (NDUFV1) and (MT-ND4) and (COXFA4) and (NDUFA13) and (NDUFB8) and (NDUFA9) and (NDUFB5) and (NDUFA11) and (NDUFS4) and (MT-ND2) and (NDUFB7) and (NDUFA2) and (NDUFA8) and (NDUFB2) and (NDUFV3) and (NDUFAB1) and (MT-ND1) and (MT-ND5) and (NDUFV2) or (NDUFB9) and (NDUFS2) and (NDUFS1) and (NDUFA6) and (NDUFA12) and (NDUFB3) and (NDUFB4) and (NDUFS6) and (NDUFC2) and (NDUFA3) and (NDUFS7) and (NDUFA1) and (NDUFS8) and (NDUFC1) and (NDUFA10) and (NDUFS5) and (MT-ND3) and (NDUFB10) and (NDUFS3) and (TUSC3) and (MT-ND6) and (NDUFB6) and (MT-ND4L) and (NDUFB1) and (NDUFA7) and (NDUFV1) and (NDUFA5) and (MT-ND4) and (COXFA4) and (NDUFA13) and (NDUFB8) and (NDUFA9) and (NDUFB5) and (NDUFA11) and (NDUFS4) and (NDUFB7) and (MT-ND2) and (NDUFA2) and (NDUFA8) and (NDUFB2) and (NDUFAB1) and (MT-ND1) and (NDUFV3) and (NDUFV2) and (MT-ND5) or (NDUFB9) and (NDUFS2) and (NDUFS1) and (NDUFA12) and (NDUFA6) and (NDUFB3) and (NDUFB4) and (NDUFS6) and (NDUFA3) and (NDUFC2) and (NDUFA1) and (NDUFS7) and (NDUFS8) and (NDUFC1) and (NDUFV3) and (NDUFA10) and (NDUFS5) and (NDUFB10) and (MT-ND3) and (NDUFS3) and (TUSC3) and (MT-ND6) and (MT-ND4L) and (NDUFB6) and (NDUFB1) and (NDUFA7) and (NDUFV1) and (NDUFA5) and (MT-ND4) and (COXFA4) and (NDUFA13) and (NDUFB8) and (NDUFA9) and (NDUFA11) and (NDUFB5) and (NDUFS4) and (NDUFB7) and (MT-ND2) and (NDUFA2) and (NDUFA8) and (NDUFB2) and (NDUFAB1) and (MT-ND1) and (MT-ND5) and (NDUFV2) or (NDUFB9) and (NDUFS2) and (NDUFS1) and (NDUFA12) and (NDUFA6) and (NDUFB3) and (NDUFB4) and (NDUFS6) and (NDUFA3) and (NDUFC2) and (NDUFS7) and (NDUFA1) and (NDUFS8) and (NDUFB6) and (NDUFC1) and (NDUFV3) and (NDUFA10) and (NDUFS5) and (MT-ND3) and (NDUFB10) and (NDUFS3) and (TUSC3) and (MT-ND6) and (MT-ND4L) and (NDUFB1) and (NDUFA7) and (NDUFV1) and (NDUFA5) and (MT-ND4) and (COXFA4) and (NDUFA13) and (NDUFB8) and (NDUFA9) and (NDUFA11) and (NDUFB5) and (NDUFS4) and (NDUFB7) and (MT-ND2) and (NDUFA2) and (NDUFA8) and (NDUFB2) and (MT-ND1) and (NDUFAB1) and (NDUFV2) and (MT-ND5) or (NDUFB9) and (NDUFS2) and (NDUFS1) and (NDUFA6) and (NDUFA12) and (NDUFB3) and (NDUFB4) and (NDUFS6) and (NDUFC2) and (NDUFA3) and (NDUFA1) and (NDUFS7) and (NDUFS8) and (TUSC3) and (NDUFC1) and (NDUFA10) and (NDUFS5) and (MT-ND3) and (NDUFB10) and (NDUFS3) and (MT-ND6) and (NDUFB6) and (MT-ND4L) and (NDUFB1) and (NDUFA7) and (NDUFV1) and (NDUFA5) and (MT-ND4) and (COXFA4) and (NDUFA13) and (NDUFB8) and (NDUFA9) and (NDUFB5) and (NDUFA11) and (NDUFS4) and (NDUFB7) and (MT-ND2) and (NDUFA2) and (NDUFA8) and (NDUFB2) and (MT-ND1) and (NDUFV3) and (NDUFAB1) and (MT-ND5) and (NDUFV2) or (NDUFB9) and (NDUFS2) and (NDUFS1) and (NDUFA6) and (NDUFA12) and (NDUFB3) and (NDUFB4) and (NDUFS6) and (NDUFC2) and (NDUFA3) and (NDUFS7) and (NDUFA1) and (NDUFS8) and (TUSC3) and (NDUFB6) and (NDUFC1) and (NDUFV3) and (NDUFA10) and (NDUFS5) and (MT-ND3) and (NDUFB10) and (NDUFS3) and (MT-ND6) and (MT-ND4L) and (NDUFB1) and (NDUFA7) and (NDUFA5) and (NDUFV1) and (MT-ND4) and (COXFA4) and (NDUFA13) and (NDUFB8) and (NDUFA9) and (NDUFB5) and (NDUFA11) and (NDUFS4) and (NDUFB7) and (MT-ND2) and (NDUFA2) and (NDUFA8) and (NDUFB2) and (NDUFAB1) and (MT-ND1) and (MT-ND5) and (NDUFV2) and (NDUFB11)
   Evidence: PMID 19185523, 19185524, 7180843

3. inorganic diphosphatase (PPA), EC 3.6.1.1
   H2O + Diphosphate → H+ + 2 phosphate  (cytosol)
   Genes: (PPA1) or (LHPP)
   Evidence: PMID 10542310, 15533045

4. inorganic diphosphatase (PPAm), EC 3.6.1.1
   H2O + Diphosphate → H+ + 2 phosphate  (mitochondrion)
   Genes: (PPA2) or (PPA2) or (PPA2) or (PPA2)
   Evidence: PMID 10542310, 15533045

5. sn-Glycerol-3-phosphate:(acceptor) 2-oxidoreductase Glycerophospholipid metabolism EC:1.1.5.3 (r0205)
   ubiquinone-10 [mitochondrion] + Glycerol 3-phosphate [cytosol] → Dihydroxyacetone phosphate [cytosol] + Ubiquinol-10 [mitochondrion]
   Genes: GPD2
   Evidence: PMID 11955283, 2115809, 2923620, 3338458, 340460, 8401296, 8549872, 8579375, 9171333, 9244403, 9559543 Closed in the default model.

6. Complex II reaction for respiratory chain (FADH2ETC)
   FADH2 + ubiquinone-10 → FAD + Ubiquinol-10  (mitochondrion)
   Genes: (ETFDH) and (ETFB) and (ETFA) or (ETFB) and (ETFA)

7. glycerophosphate shuttle for trasnfer of reducing equivalents (GLYC3PFADm)
   FAD + Glycerol 3-phosphate → FADH2 + Dihydroxyacetone phosphate  (mitochondrion)

8. cytochrome c oxidase, mitochondrial Complex IV (CYOOm2), EC 1.9.3.1
   O2 + 4 Ferrocytochrome C → 4 H+ + 2 H2O + 4 Ferricytochrome c  (mitochondrion)
   Genes: (UQCRC1) and (UQCRH) and (MT-CYB) and (UQCR11) and (UQCR10) and (UQCRC2) and (CYC1) and (UQCRFS1) and (UQCRQ) and (UQCRB) or (UQCRC1) and (UQCRH) and (UQCR10) and (UQCR11) and (MT-CYB) and (UQCRC2) and (UQCRFS1) and (CYC1) and (UQCRQ) and (UQCRB) and (COX6A1) and (COX7A2) and (COX6B1) and (COX7C) and (COX4I1) and (COX7B) and (COX5B) and (COX6A2) and (COX6C) and (COX7B2) and (COX8A) and (COX5A) and (COX8C) Closed in the default model.